Caption: The downstream biosynthetic pathway for camptothecin (CPT) in Camptotheca acuminata. DH, dehydratase; CYP450, cytochrome P450; CPR, cytochrome P450 reductase; EH, epoxide hydrolase; RD, reductase; GH, glucose hydrolase; SG3, strictosidinic acid; VG6, strictosamide; VG2, strictosamide epoxide; VG1, strictosamide diol; PG5, strictosamide ketolactam; PG2, 2-hydroxypumiloside; PG3, pumiloside; CG4, deoxypumiloside; CG3, 16-hydroxy-15, 16-dihydrocamptothecoside; CG7, camptothecoside; CG11, 20-deoxycamptothecin; CG8, camptothecin. The catalytic site of each step is marked in bold.
Paper: Integrative Analysis of Elicitor-Induced Camptothecin Biosynthesis in Camptotheca acuminata Plantlets Through a Combined Omics Approach. Xiang Pu, et al. Front Plant Sci. 2022;13:851077. PMC8987726, F1
Pathway figure: Integrative Analysis of Elicitor-Induced Camptothecin Biosynthesis in Camptotheca acuminata Plantlets Through a Combined Omics Approach
